Organism: Homo sapiens
Source: OmniPath curated transcription factor targets

Targets, with the resources that list them (51):
- PAH (phenylalanine hydroxylase): CollecTRI, DoRothEA, ExTRI, GEREDB, NTNU.Curated, ORegAnno, PAZAR; PMID 11762195, 20943816, 15933209
- SLC22A9 (solute carrier family 22 member 9): CollecTRI, DoRothEA, DoRothEA-A, ExTRI, HTRI, HTRIdb, NTNU.Curated, SIGNOR, TRRUST; PMID 20829431
- MTTP (microsomal triglyceride transfer protein): CollecTRI, DoRothEA, DoRothEA-A, ExTRI, HOCOMOCO, HTRI, HTRIdb, JASPAR, NTNU.Curated, TRRUST; PMID 15337761, 18697801, 22357705
- LCT (lactase): CollecTRI, DoRothEA, ExTRI, NTNU.Curated, PAZAR, TFactS, TRRUST; PMID 10092306, 10677375, 12011060, 9582375, 11408257
- APOB (apolipoprotein B): CollecTRI, DoRothEA, ExTRI, GEREDB, NTNU.Curated, ORegAnno, PAZAR; PMID 1545795, 15933209
- CYP1A2 (cytochrome P450 family 1 subfamily A member 2): CollecTRI, DoRothEA, ExTRI, TFactS, TRRUST; PMID 14599559, 7723729, 9028875
- CYP3A4 (cytochrome P450 family 3 subfamily A member 4): CollecTRI, DoRothEA, DoRothEA-A, HTRI, HTRIdb, ORegAnno, PAZAR; PMID 14742674
- MTR (5-methyltetrahydrofolate-homocysteine methyltransferase): CollecTRI, DoRothEA, HTRI, HTRIdb; PMID 18697801
- INS (insulin): CollecTRI, DoRothEA, DoRothEA-A, ExTRI, NTNU.Curated, ORegAnno, TFactS; PMID 10331424, 10491332, 1142872, 11428722, 11994285, 12712243, 1380153, 14521933 and 5 more
- UGT2B7 (UDP glucuronosyltransferase family 2 member B7): CollecTRI, DoRothEA, DoRothEA-A, ExTRI, HOCOMOCO, HTRI, HTRIdb, NTNU.Curated, TFactS, TRRUST; PMID 10779377, 16788384, 9052741
- AFP (alpha fetoprotein): CollecTRI, DoRothEA, ExTRI, NTNU.Curated, PAZAR, SIGNOR; PMID 11314020, 14522900, 14699509, 15716018, 1718972, 18194454, 2479822, 7518671 and 4 more
- ALDOB (aldolase, fructose-bisphosphate B): CollecTRI, DoRothEA, ExTRI, GEREDB, NTNU.Curated, ORegAnno, PAZAR, SIGNOR; PMID 12034748, 1956774, 7843280, 8165139, 8383844, 15933209
- HNF4A (hepatocyte nuclear factor 4 alpha): ARACNe-GTEx, CollecTRI, DoRothEA, DoRothEA-A, ExTRI, HOCOMOCO, JASPAR, KEGG, NTNU.Curated, PAZAR, TFactS; PMID 11522818, 11585914, 11717395
- UGT1A8 (UDP glucuronosyltransferase family 1 member A8): CollecTRI, DoRothEA, DoRothEA-A, ExTRI, HTRI, HTRIdb, NTNU.Curated, SIGNOR, TRRUST; PMID 15044625, 15364550
- ALB (albumin): CollecTRI, DoRothEA, DoRothEA-A, ExTRI, HTRI, HTRIdb, NTNU.Curated, PAZAR, TFactS, TRRUST; PMID 10542313, 11939905, 12760745, 1321810, 14561216, 1487491, 15598887, 1685988 and 9 more
- APOM (apolipoprotein M): CollecTRI, DoRothEA, ExTRI, NTNU.Curated, TRRUST; PMID 14633861, 21454713
- IGF1 (insulin like growth factor 1): CollecTRI, DoRothEA, DoRothEA-A, ExTRI, NTNU.Curated, ORegAnno, PAZAR, SIGNOR; PMID 10050749, 11544200, 12031966, 15933209, 17210751, 7836361, 8584026, 8943227
- ACAT2 (acetyl-CoA acetyltransferase 2): CollecTRI, DoRothEA, ExTRI, NTNU.Curated, TFactS, TRRUST; PMID 15961790, 16274362, 19478207
- TM4SF1 (transmembrane 4 L six family member 1): CollecTRI, DoRothEA, TRRUST; PMID 18697801
- UGT1A10 (UDP glucuronosyltransferase family 1 member A10): CollecTRI, DoRothEA, DoRothEA-A, ExTRI, HTRI, HTRIdb, NTNU.Curated, SIGNOR, TRRUST; PMID 15044625, 15364550, 24239897
- G6PC1 (glucose-6-phosphatase catalytic subunit 1): CollecTRI, DoRothEA, DoRothEA-A, ExTRI, HOCOMOCO, JASPAR, NTNU.Curated, ORegAnno, PAZAR; PMID 10766845, 11544200, 11864989, 12760745, 15933209, 9839806
- NR1H4 (nuclear receptor subfamily 1 group H member 4): CollecTRI, DoRothEA, ExTRI, HOCOMOCO, HTRI, HTRIdb, NTNU.Curated; PMID 17507182, 22290433
- UGT1A9 (UDP glucuronosyltransferase family 1 member A9): CollecTRI, DoRothEA, DoRothEA-A, ExTRI, GEREDB, HTRI, HTRIdb, NTNU.Curated, SIGNOR, TRRUST; PMID 15044625, 17264800
- SERPING1 (serpin family G member 1): CollecTRI, DoRothEA, HTRI, HTRIdb; PMID 12184632
- SLC22A10 (solute carrier family 22 member 10 (gene/pseudogene)): CollecTRI, DoRothEA, DoRothEA-A, HTRI, HTRIdb, SIGNOR, TRRUST; PMID 20829431
- NT5E (5'-nucleotidase ecto): CollecTRI, DoRothEA, TRRUST; PMID 10428853
- SLC2A2 (solute carrier family 2 member 2): CollecTRI, DoRothEA, DoRothEA-A, ExTRI, NTNU.Curated, ORegAnno, PAZAR, TFactS; PMID 10748140, 11978637, 12712243, 15933209, 19336222, 24157454
- UGT1A6 (UDP glucuronosyltransferase family 1 member A6): CollecTRI, DoRothEA, DoRothEA-A, ExTRI, GEREDB, HOCOMOCO, JASPAR, NTNU.Curated, ORegAnno, PAZAR, TFactS; PMID 11544200, 12946651, 15933209, 16399343
- INS-IGF2 (INS-IGF2 readthrough): DoRothEA, PAZAR; PMID 11544200, 15933209
- CRP (C-reactive protein): CollecTRI, DoRothEA, DoRothEA-A, ExTRI, HTRI, HTRIdb, NTNU.Curated, TRRUST; PMID 18292576, 19280766, 21176092, 8703909
- TTR (transthyretin): CollecTRI, DoRothEA, ExTRI, NTNU.Curated, PAZAR; PMID 20735474, 11544200
- CEBPA (CCAAT enhancer binding protein alpha): CollecTRI, DoRothEA, HTRI, HTRIdb; PMID 19074951
- AKR1C4 (aldo-keto reductase family 1 member C4): CollecTRI, DoRothEA, DoRothEA-A, ExTRI, GEREDB, HOCOMOCO, HTRI, HTRIdb, JASPAR, NTNU.Curated, ORegAnno, PAZAR, SIGNOR, TFactS, TRRUST; PMID 11284743, 12220531, 2044952
- VEGFA (vascular endothelial growth factor A): CollecTRI, DoRothEA, TRRUST; PMID 21731766
- PDX1 (pancreatic and duodenal homeobox 1): CollecTRI, DoRothEA, DoRothEA-A, ExTRI, HTRI, HTRIdb, NTNU.Curated, TFactS; PMID 11278466, 11590182
- MIA2 (MIA SH3 domain ER export factor 2): ARACNe-GTEx, CollecTRI, DoRothEA, DoRothEA-A, GEREDB, ORegAnno; PMID 12586826, 17881540
- AGT (angiotensinogen): CollecTRI, DoRothEA, ExTRI, HTRI, HTRIdb, NTNU.Curated; PMID 1515023, 17475670, 20978123
- SLCO1B3 (solute carrier organic anion transporter family member 1B3): CollecTRI, DoRothEA, ExTRI, NTNU.Curated, SIGNOR, TRRUST; PMID 16741617
- CDH17 (cadherin 17): ARACNe-GTEx, CollecTRI, DoRothEA, DoRothEA-A, ExTRI, HOCOMOCO, JASPAR, NTNU.Curated, SIGNOR, TRRUST; PMID 20568120
- UGT1A1 (UDP glucuronosyltransferase family 1 member A1): CollecTRI, DoRothEA, ExTRI, GEREDB, HOCOMOCO, JASPAR, NTNU.Curated, SIGNOR, TRRUST; PMID 10462540, 16399341, 18172616, 19541828, 20096102, 9052741
- DDC (dopa decarboxylase): CollecTRI, DoRothEA, HOCOMOCO, JASPAR, PAZAR, TFactS; PMID 8626808, 11544200
- PROC (protein C, inactivator of coagulation factors Va and VIIIa): CollecTRI, DoRothEA, DoRothEA-A, ExTRI, NTNU.Curated, ORegAnno, PAZAR, TFactS; PMID 11140943, 15933209, 7881411, 8945631, 9553065
- UGT1A7 (UDP glucuronosyltransferase family 1 member A7): CollecTRI, DoRothEA, ExTRI, NTNU.Curated, TFactS, TRRUST; PMID 10908299, 20406851
- CYP7A1 (cytochrome P450 family 7 subfamily A member 1): CollecTRI, DoRothEA, DoRothEA-A, ExTRI, HOCOMOCO, JASPAR, NTNU.Curated, ORegAnno, PAZAR; PMID 10403849, 15933209
- GC (GC vitamin D binding protein): DoRothEA, HOCOMOCO, JASPAR, PAZAR; PMID 11544200
- UGT2B17 (UDP glucuronosyltransferase family 2 member B17): CollecTRI, DoRothEA, DoRothEA-A, ExTRI, GEREDB, HTRI, HTRIdb, NTNU.Curated, TRRUST; PMID 11191885, 12065766
- IGFBP1 (insulin like growth factor binding protein 1): CollecTRI, DoRothEA, DoRothEA-A, ExTRI, GEREDB, HTRI, HTRIdb, NTNU.Curated, TRRUST; PMID 7678342, 7683517, 7684229, 7692852, 9369450
- FOXA3 (forkhead box A3): KEGG
- GPR39 (G protein-coupled receptor 39): CollecTRI, DoRothEA, ExTRI, GEREDB, HOCOMOCO, JASPAR, NTNU.Curated, TRRUST; PMID 17488974, 19213833
- FABP1 (fatty acid binding protein 1): CollecTRI, DoRothEA, ExTRI, NTNU.Curated, TRRUST; PMID 14715527, 20357450
- CSRP1 (cysteine and glycine rich protein 1): CollecTRI, DoRothEA, TRRUST; PMID 18292576

Transcription factor: HNF1A (HNF1 homeobox A)
